# HK3
Organism: Homo sapiens
Identifier: P52790
Protein name: Hexokinase-3

Regulation collected from pathway and interaction resources:
CEBPA (CCAAT/enhancer-binding protein alpha) induces transcription of HK3 [ARACNe-GTEx, TRRUST, DoRothEA confidence D; PMID 24584857]
E2F4 (Transcription factor E2F4) regulates transcription of HK3 [HTRIdb; PMID 17531812]
Binding partners, no direction known: AR [KEGG]; GRN [HPRD, SPIKE; PMID 11068878, 16713569]; IGFBP4 [HPRD, SPIKE; PMID 11068878, 16189514]

Intercellular roles and location: ecm, extracellular, intracellular